Basal TF;TF Gene
Organism: Homo sapiens
Source: Lambert2018, tfcat annot

Members (3):
POLR1B, POLR2J, TAF1A